S-Adenosylhomocysteine
Gobiocypris rarus, Comparative Toxicogenomics Database, MeSH D012435

Effects on cell and tissue processes:
- [bisphenol A results in increased S-adenosylhomocysteine metabolic process] which results in increased abundance of S-Adenosylhomocysteine, in Testis (PMID 27474941)
